Lipopolysaccharide Biosynthesis Recycling in Escherichia coli 'BL21-Gold(DE3)pLysS AG'
Subsystem of iECBD_1354, a genome-scale metabolic model of Escherichia coli 'BL21-Gold(DE3)pLysS AG'. It holds 2 reactions and 6 genes.

- Periplasmic lipid A binding protein + 1' Phosphoethanolamin lipidIVa -> 1' Phosphoethanolamin lipidIVa in the periplasm. Phosphoethanolamine lipid IVa transport via vector periplasm to extracellular, encoded by (ECBD_0541 and ECBD_3775 and ECBD_3774) or (ECBD_0541 and ECBD_3775 and ECBD_3774 and ECBD_0543).
- 1' Phosphoethanolamin lipidIVa [periplasm] -> Periplasmic lipid A binding protein [periplasm] + 1' Phosphoethanolamin lipidIVa [extracellular space]. Phosphoethanolamine lipid IVa transport via vector periplasm to extracellular, encoded by ECBD_3561 and ECBD_3010.

Genes: ECBD_0541, ECBD_3775, ECBD_3774, ECBD_0543, ECBD_3561, ECBD_3010